Category: 3q22.3
Organism: Homo sapiens
Source: CancerGeneCensus, chr band

Members (3):
- FOXL2, PIK3CB, STAG1